Reaction: (R)-carnitine (MNXM1105737) [side 1] + Tetradecenoylcarnitine(9) (MNXM744589) [side 2] = (R)-carnitine (MNXM1105737) [side 2] + Tetradecenoylcarnitine(9) (MNXM744589) [side 1]
Mass and charge balanced. Transport between compartments.

The same reaction in each source database:
- BiGG: L-Carnitine [mitochondrion] + Tetradecenoylcarnitine(9) [cytosol] = L-Carnitine [cytosol] + Tetradecenoylcarnitine(9) [mitochondrion]

Names: HMR 2621

Source identifiers: BiGG HMR_2621
MetaNetX MNXR158545
